Pathway figure: Proposed roles of HRI signaling pathway in stress erythropoiesis
Paper: Regulation of protein synthesis by the heme-regulated eIF2α kinase: relevance to anemias. Jane-Jane Chen. Blood. 2007 Apr 1;109(7):2693-2699. PMC1852217, Figure 5
Possible Homo sapiens genes, matched automatically to the figure's text: HBG2, HBM, HBQ1, RPAIN, EIF2AK1, DDIT3, PPP1R15A, HBA1, ATF4, HBZ, HBE1, HBB, HBG1, HBD, HBA2, ELF2

Caption: Proposed roles of HRI signaling pathway in stress erythropoiesis. Upon stress in erythroid cells, HRI is activated first to inhibit protein synthesis in order to reduce toxic globin precipitates. We propose that HRI also participates in the second arm of defense by increasing expression of specific genes such as Chop and GADD34, necessary for the adaptation to stress conditions. However, when the stress is insurmountable, this signaling pathway can also lead to apoptosis. In the absence of HRI, excess globins form inclusions and lead to hemolysis as well as apoptosis of erythroid precursors. Consequently, ineffective erythropoiesis occurs.
